AcDMPT-L-Alanyl-PhsB (cpd36998) in ModelSEED biochemistry

formula C23H40N5O13P2R2S, charge -1; SMILES *[NH2+][C@@H](COP(=O)([O-])OCC(C)(C)[C@@H](O)C(=O)NCCC(=O)NCCSC(=O)[C@H](C)NC(=O)[C@H](CC[PH](=O)[O-])NC(C)=O)C(*)=O

Synonyms: N-acetyldemethylphosphinothricinyl-L-alanyl-[PhsB non-ribosomal peptide synthase]

MetaCyc AcDMPT-L-Alanyl-PhsB

Consumed in:
- ATP + L-Alanine + AcDMPT-L-Alanyl-PhsB <=> PPi + AMP + H+ (rxn42801)
- ATP + L-Leucine + AcDMPT-L-Alanyl-PhsB <=> PPi + AMP + H+ (rxn44117)